Ferbam
KEGG compound C11223
Also called: Ferric dimethyldithiocarbamate

Properties:
* Formula: (C3H6NS2)3. Fe
* Exact mass: 415.9174
* Mol weight: 416.51

Classification:
* Pesticides > Pesticides > Fungicides > Dithiocarbamate fungicides

Cross-references:
* CAS: 14484-64-1
* PubChem: 13402
* NIKKAJI: J23.403F
